Organism: Homo sapiens
Source: UniProt tissue, tissue

Members (3):
KRT78, MYCBP2, SLC18A3

Category: Peripheral